Enzyme: 10-deacetylbaccatin III 10-O-acetyltransferase
EC 2.3.1.167
Class: Transferases > Acyltransferases > Transferring groups other than aminoacyl groups
Systematic name: acetyl-CoA:taxan-10beta-ol O-acetyltransferase

Reaction:
  acetyl-CoA + 10-deacetylbaccatin III = CoA + baccatin III

Reactions in KEGG:
  10-Deacetylbaccatin III + Acetyl-CoA <=> Baccatin III + CoA (R06311)

Substrates:
  acetyl-CoA; 10-deacetylbaccatin III

Products:
  CoA; baccatin III

Pathways:
  Diterpenoid biosynthesis (map00904)
  Metabolic pathways (map01100)
  Biosynthesis of secondary metabolites (map01110)

Comment:
  The enzyme will not acylate the hydroxy group at 1beta, 7beta or 13alpha of 10-deacetyl baccatin III, or at 5alpha of taxa-4(20),11-dien-5alpha-ol. May be identical to EC 2.3.1.163, 10-hydroxytaxane O-acetyltransferase.

Orthologs:
  10-deacetylbaccatin III 10-O-acetyltransferase (DBAT, K12926)

History:
  EC 2.3.1.167 created 2002

References:
  Walker K and Croteau R. Molecular cloning of a 10-deacetylbaccatin III-10-O-acetyl transferase cDNA from Taxus and functional expression in Escherichia coli. Proc Natl Acad Sci U S A 97:583-7 (2000) PMID:10639122
